MNXR112700: R09265

Reaction: 7,9,12-Octaketide intermediate 2 = 7,9,12-Octaketide intermediate 3 + 2 H2O
Not balanced or not checked.
Compounds:
- 7,9,12-Octaketide intermediate 2 (MNXM10410; chebi:81674), C16H19O8S*, charge 0, SMILES [*]SC(=O)CC(=O)CC(=O)CC1(O)CC(O)CC(=O)C1C(=O)CC(C)=O
- 7,9,12-Octaketide intermediate 3 (MNXM10411; chebi:81675), C16H15O6S*, charge 0, SMILES [*]SC(=O)CC(=O)CC(=O)CC1=CC=CC(O)=C1C(=O)CC(C)=O
- H2O (WATER; mnx:WATER), H2O, charge 0, SMILES [H]O[H]
EC numbers: 4.2.1.-

The same reaction in each source database:
- KEGG R09265: 7,9,12-Octaketide intermediate 2 <=> 7,9,12-Octaketide intermediate 3 + 2 H2O
- ModelSEED rxn16125 (R09265): 7,9,12-Octaketide intermediate 2 = 2 H2O + 7,9,12-Octaketide intermediate 3
